Organism: Zea mays
Source: GreenCells
Tissue: seedling

Published markers (6):
- Zm00001d023592:  -; https://doi.org/10.1016/j.cell.2021.04.014
- Zm00001d040627:  -; https://doi.org/10.1016/j.cell.2021.04.014
- Zm00001d042619:  -; https://doi.org/10.1016/j.cell.2021.04.014
- Zm00001d010231:  -; https://doi.org/10.1016/j.cell.2021.04.014
- Zm00001d018751:  -; https://doi.org/10.1016/j.cell.2021.04.014
- Zm00001d002378:  -; https://doi.org/10.1016/j.cell.2021.04.014

Cell type: Xylem_parenchyma, seedling
